MNXR192897: capsaicin synthase

Reaction: 7-methyloct-6-enoyl-CoA + vanillylamine = H(+) + CoA + norcapsaicin
Mass and charge balanced.
EC numbers: 2.3.2.35 (capsaicin synthase)

The same reaction in each source database:
- MetaCyc RXN-21142: 7-methyloct-6-enoyl-CoA + vanillylamine => norcapsaicin + coenzyme A + H+
